malonate-semialdehyde dehydrogenase
EC 1.2.1.15
Class: Oxidoreductases > Acting on the aldehyde or oxo group of donors > With NAD+ or NADP+ as acceptor
Systematic name: 3-oxopropanoate:NAD(P)+ oxidoreductase

Reaction:
* 3-oxopropanoate + NAD(P)+ + H2O = malonate + NAD(P)H + 2 H+

Reactions in KEGG:
* 3-Oxopropanoate + NAD+ + H2O <=> Malonate + NADH + H+ (R01604)
* 3-Oxopropanoate + NADP+ + H2O <=> Malonate + NADPH + H+ (R01607)

Substrates:
* 3-oxopropanoate; NAD+; NADP+; H2O

Products:
* malonate; NADH; NADPH; H+

Pathways:
* beta-Alanine metabolism (map00410)

History:
* EC 1.2.1.15 created 1965

References:
* NAKAMURA K and BERNHEIM F. Studies on malonic semialdehyde dehydrogenase from Pseudomonas aeruginosa. Biochim Biophys Acta 50:147-52 (1961) PMID:13727610
